Metallothioneins bind metals

Organism: Homo sapiens
Source: Reactome R-HSA-5661231; GO: response to metal ion (GO:0010038)

Parent pathway: Response to metal ions

Metallothioneins are highly conserved, cysteine-rich proteins that bind metals via thiolate bonds (recent general reviews in Capdevila et al. 2012, Blindauer et al. 2014, reviews of mammalian metallothioneins in Miles et al. 2000, Maret 2011, Vasak and Meloni 2011, Thirumoorthy et al. 2001, Babula et al. 2012). Mammals contain 4 general metallothionein isoforms (MT1,2,3,4). The MT1 isoform has radiated in primates to 8 or 9 functional proteins (depending on classification of MT1L). Each mammalian metallothionein binds a total of 7 divalent metal ions in two clusters, the alpha and beta clusters. Though the functions of metallothioneins have not been fully elucidated, they appear to participate in detoxifying heavy metals (reviewed in Sharma et al. 2013), storing and transporting zinc, and redox biochemistry. Metallothioneins interact with many other cellular proteins, with most interactions involving proteins of the central nervous system (reviewed in Atrian and Capdevila 2013).
References, PMID: 22791193, 10755665, 21599891, 23620664, 21647775, 25436572, 21647776

Steps, following the curated links (steps without a link are placed after those that make their inputs):

Reaction 1: MT3 binds zinc
The metallothionein MT3 binds 7 zinc(II) atoms in 2 clusters, one cluster of 4 atoms at the C-terminal alpha domain and one cluster of 3 atoms at the N-terminal beta domain (Eriste et al. 2003, Knipp et al. 2005, Meloni et al. 2007, Meloni et al. 2008, Meloni et al. 2009, Wu et al. 2014). Though MT3 has a lower overall affinity for zinc than MT2A does (Palumaa et al. 2005), MT3 is capable of binding an additional zinc atom with a binding constant of 100 micromolar (Eriste et al. 2003, Palumaa et al. 2005, Meloni et al. 2009). Stoichiometries up to MT3:11Zn2+ have been observed but the MT3:7Zn2+ form is more stable and predominates (Palumaa et al. 2002, Eriste et al. 2003, Palumaa et al.).
Equation: MT3 + 7 Zn2+ -> MT3:7Zn2+
Location: cytosol
Where:
  MT3:7Zn2+ = complex of MT3, 7 Zn2+
References, PMID: 19425569, 24973778, 12963354, 15736926, 18454142, 17389590, 15698955, 11994011
Next: step 2

Reaction 2: MT3 exchanges zinc for copper
MT3:7Zn2+ releases 3 zinc ions and binds 4 copper ions at the N-terminal beta domain (Roschitszi et al. 2003, Meloni et al. 2007, Meloni et al. 2008). By this mechanism MT3 is able to scavenge free copper ions and swap metal with an aggregated amyloid beta:copper(II) complex and a alpha-synuclein:copper(II) complex and thereby abolish production of reactive oxygen species (Meloni et al. 2008, Meloni and Vasak 2011, Pedersen et al. 2012, Luo et al. 2013). The copper ions are divalent (copper(II), Cu2+) before binding but univalent (copper(I), Cu1+) after binding (Meloni et al. 2008).
Equation: 4 Cu2+ + MT3:7Zn2+ -> 3 Zn2+ + MT3:4Zn2+:4Cu+
Location: cytosol
Where:
  MT3:4Zn2+:4Cu+ = complex of MT3, Cu1+, 4 Zn2+
  Cu1+ = copper(1+)
References, PMID: 21320589, 18454142, 17389590, 22283439, 23086305, 12911326

Reaction 3: MT1A binds cadmium
MT1A binds 7 atoms of cadmium(II), 3 atoms at the N-terminal beta domain and 4 atoms at the C-terminal alpha domain (Rigby Duncan et al. 2008, Sunderland and Stillman 2008, Sutherland et al. 2012). A fifth cadmium atom bound to the alpha domain may be an intermediate formed during metal exchange (Rigby Duncan et al. 2008). Binding of cadmium is non-cooperative (Rigby Duncan and Stillman 2007, Sunderland and Stillman 2008). As inferred from mouse Mt1, MT1A may show less preference for zinc compared with cadmium and may therefore serve more than other metallothionein isoforms to detoxify cadmium.
Equation: 7 Cd2+ + MT1A -> MT1A:7Cd2+
Location: cytosol
Where:
  Cd2+ = cadmium(2+)
  MT1A:7Cd2+ = complex of 7 Cd2+, MT1A
References, PMID: 18429853, 17388808, 22242602, 18533113, 22982309

Reaction 4: MT3 binds copper
The metallothionein MT3 is able to bind 12 copper(I) atoms when fully saturated (Roschitzki et al. 2002). Initially, 4 copper(I) atoms bind to each of the alpha and beta domains followed by the binding of 4 more copper(I) atoms. As inferred from the mouse homolog, MT3 exhibits a Cu-thionein character stronger than that of the MT1 and MT2 isoforms and it displays a high capacity to bind Cu+ provided that this occurs in a non-oxidative milieux.
Equation: MT3 + 12 Cu1+ -> MT3:12Cu1+
Location: cytosol
Where:
  MT3:12Cu1+ = complex of MT3, 12 Cu1+
References, PMID: 12072966

Reaction 5: MT4 binds cadmium
As inferred from the mouse homolog, MT4 binds 7 atoms of cadmium(II).
Equation: 7 Cd2+ + MT4 -> MT4:7Cd2+
Location: cytosol
Where:
  MT4:7Cd2+ = complex of 7 Cd2+, MT4

Reaction 6: MT1A binds zinc
The MT1A metallothionein binds 7 zinc(II) atoms, 3 at the N-terminal beta domain and 4 at the C-terminal alpha domain (Sunderland et al. 2012). Binding is non-cooperative (Sunderland et al. 2012) and occurs via thiolate bonds between zinc and cysteine residues of the protein. MT1A binds 5 atoms of zinc before clustering of the zinc occurs (Summers et al. 2013). The 2 remaining zinc atoms bind MT1A with significantly less affinity (Summers et al. 2013).
Equation: MT1A + 7 Zn2+ -> MT1A:7Zn2+
Location: cytosol
Where:
  MT1A:7Zn2+ = complex of MT1A, 7 Zn2+
References, PMID: 22823575, 23506369, 22982309

Reaction 7: MT1B binds zinc
As inferred from MT1A, the metallothionein MT1B binds 7 atoms of zinc(II) non-cooperatively.
Equation: MT1B + 7 Zn2+ -> MT1B:7Zn2+
Location: cytosol
Where:
  MT1B:7Zn2+ = complex of MT1B, 7 Zn2+

Reaction 8: MT1M binds cadmium
As inferred from MT1A, the metallothionein MT1M binds 7 atoms of cadmium(II) non-cooperatively.
Equation: 7 Cd2+ + MT1M -> MT1M:7Cd2+
Location: cytosol
Where:
  MT1M:7Cd2+ = complex of 7 Cd2+, MT1M

Reaction 9: MT3 binds cadmium
The metallothionein binds 7 atoms of cadmium(II) in 2 clusters, 4 atoms at the C-terminal alpha domain and 3 atoms at the N-terminal beta domain (Palumaa et al. 2002, Palumaa et al. 2005, Wu et al. 2014). MT3 binds cadmium with a lower affinity than MT2A does (Palumaa et al. 2005). MT3 can bind more than 7 cadmium atoms, however the MT3:7Cd2+ complex is most prevalent (Palumaa et al. 2002, Palumaa et al. 2005). Exposure of MT3:7Cd2+ to nitric oxide causes release of cadmium (Wang et al. 2008).
Equation: MT3 + 7 Cd2+ -> MT3:7Cd2+
Location: cytosol
Where:
  MT3:7Cd2+ = complex of MT3, 7 Cd2+
References, PMID: 24973778, 18157556, 15698955, 11994011

Reaction 10: MT1M binds zinc
As inferred from MT1A, the metallothionein MT1M binds 7 atoms of zinc(II) non-cooperatively.
Equation: MT1M + 7 Zn2+ -> MT1M:7Zn2+
Location: cytosol
Where:
  MT1M:7Zn2+ = complex of MT1M, 7 Zn2+

Reaction 11: MT2A binds zinc
The metallothionein MT2A binds 7 atoms of zinc(II) in two clusters, one at the N-terminal beta domain and one at the C-terminal alpha domain (Stillman et al. 2000, Yang et al. 2007). The cluster at the alpha domain is more stable than the cluster at the beta domain, making the beta domain a better zinc donor (Jiang et al. 2000). Each cluster assembles independently (Jiang et al. 2000).
Equation: MT2A + 7 Zn2+ -> MT2A:7Zn2+
Location: cytosol
Where:
  MT2A:7Zn2+ = complex of MT2A, 7 Zn2+
References, PMID: 10716985, 17224279, 10830841

Reaction 12: MT1B binds cadmium
As inferred from MT1A, the metallothionein MT1B binds 7 atoms of cadmium(II) non-cooperatively.
Equation: 7 Cd2+ + MT1B -> MT1B:7Cd2+
Location: cytosol
Where:
  MT1B:7Cd2+ = complex of 7 Cd2+, MT1B

Reaction 13: MT2A binds cadmium
The metallothionein MT2A binds 7 atoms of cadmium(II), a cluster of 4 atoms at the alpha domain at the C-terminus and a cluster of 3 atoms at the beta domain at the N-terminus (Pan et al. 1999).
Equation: 7 Cd2+ + MT2A -> MT2A:7Cd2+
Location: cytosol
Where:
  MT2A:7Cd2+ = complex of 7 Cd2+, MT2A
References, PMID: 10542048

Reaction 14: MT2A binds copper
The metallothionein MT2A binds 10 atoms of copper(I). Complexes with up to 12 atoms of Cu+ are observed, however the predominant form appears to be MT2A:10Cu+ (Banci et al. 2010, Chung et al. 2010). Metallothioneins and CuZn-SOD have the highest affinities of cellular proteins for copper(I), but metallothioneins are incapable of removing copper from other cellular enzymes (Banci et al. 2010).
Equation: MT2A + 10 Cu1+ -> MT2A:10Cu1+
Location: cytosol
Where:
  MT2A:10Cu1+ = complex of MT2A, 10 Cu1+
References, PMID: 20463663, 20711450

Reaction 15: MT1X binds zinc
As inferred from MT1A, the metallothionein MT1X binds 7 atoms of zinc(II) non-cooperatively.
Equation: MT1X + 7 Zn2+ -> MT1X:7Zn2+
Location: cytosol
Where:
  MT1X:7Zn2+ = complex of MT1X, 7 Zn2+

Reaction 16: MT1F binds cadmium
As inferred from MT1A, the metallothionein MT1F binds 7 atoms of cadmium(II) non-cooperatively.
Equation: 7 Cd2+ + MT1F -> MT1F:7Cd2+
Location: cytosol
Where:
  MT1F:7Cd2+ = complex of 7 Cd2+, MT1F

Reaction 17: MT1G binds zinc
As inferred from MT1A, the metallothionein MT1G binds 7 atoms of zinc(II) non-cooperatively.
Equation: MT1G + 7 Zn2+ -> MT1G:7Zn2+
Location: cytosol
Where:
  MT1G:7Zn2+ = complex of MT1G, 7 Zn2+

Reaction 18: MT1X binds cadmium
As inferred from MT1A, metallothionein MT1X binds 7 atoms of cadmium(II) non-cooperatively.
Equation: MT1X + 7 Cd2+ -> MT1X:7Cd2+
Location: cytosol
Where:
  MT1X:7Cd2+ = complex of MT1X, 7 Cd2+

Reaction 19: MT4 binds copper
As inferred from the mouse homolog, MT4 binds 10 atoms of copper(I).
Equation: MT4 + 10 Cu1+ -> MT4:10Cu1+
Location: cytosol
Where:
  MT4:10Cu1+ = complex of MT4, 10 Cu1+
References, PMID: 15033980

Reaction 20: MT4 binds zinc
As inferred from the mouse homolog, MT4 binds 7 atoms of zinc(II).
Equation: MT4 + 7 Zn2+ -> MT4:7Zn2+
Location: cytosol
Where:
  MT4:7Zn2+ = complex of MT4, 7 Zn2+

Reaction 21: MT1G binds cadmium
As inferred from MT1A, the metallothionein MT1G binds 7 atoms of cadmium(II) non-cooperatively.
Equation: 7 Cd2+ + MT1G -> MT1G:7Cd2+
Location: cytosol
Where:
  MT1G:7Cd2+ = complex of 7 Cd2+, MT1G

Reaction 22: MT1H binds zinc
As inferred from MT1A, the metallothionein MT1H binds 7 atoms of zinc(II) non-cooperatively.
Equation: MT1H + 7 Zn2+ -> MT1H:7Zn2+
Location: cytosol
Where:
  MT1H:7Zn2+ = complex of MT1H, 7 Zn2+

Reaction 23: MT1F binds zinc
As inferred from MT1A, the metallothionein MT1F binds 7 atoms of zinc(II) non-cooperatively.
Equation: MT1F + 7 Zn2+ -> MT1F:7Zn2+
Location: cytosol
Where:
  MT1F:7Zn2+ = complex of MT1F, 7 Zn2+

Reaction 24: MT1E binds cadmium
As inferred from MT1A, the metallothionein MT1E binds 7 atoms of cadmium(II) non-cooperatively.
Equation: MT1E + 7 Cd2+ -> MT1E:7Cd2+
Location: cytosol
Where:
  MT1E:7Cd2+ = complex of MT1E, 7 Cd2+

Reaction 25: MT1E binds zinc
As inferred from MT1A, the metallothionein MT1E binds 7 atoms of zinc(II) non-cooperatively.
Equation: MT1E + 7 Zn2+ -> MT1E:7Zn2+
Location: cytosol
Where:
  MT1E:7Zn2+ = complex of MT1E, 7 Zn2+

Reaction 26: MT1H binds cadmium
As inferred from MT1A, the metallothionein MT1H binds 7 atoms of cadmium(II) non-cooperatively.
Equation: 7 Cd2+ + MT1H -> MT1H:7Cd2+
Location: cytosol
Where:
  MT1H:7Cd2+ = complex of 7 Cd2+, MT1H

Reaction 27: MT1A binds arsenic
Metallothionein MT1A binds 6 atoms of arsenic(III), 3 atoms at the N-terminal beta domain and 3 atoms at the C-terminal alpha domain (Ngu and Stillman 2006, Irvine et al. 2013). Each arsenic atom binds 3 cysteine thiols (Ngu and Stillman 2006, Irvine et al. 2013).
Equation: 6 As3+ + MT1A -> MT1A:6As3+
Location: cytosol
Where:
  As3+ = arsenic(3+)
  MT1A:6As3+ = complex of 6 As3+, MT1A
References, PMID: 16984198, 23523794

Participating genes (11): MT1A, MT1B, MT1E, MT1F, MT1G, MT1H, MT1M, MT1X, MT2A, MT3, MT4